Palmitate Biosynthesis (SMP0000818, PW000797)

Organism: Escherichia coli
Category: Metabolite Pathway / Metabolic

Description:
Palmitate is synthesized by stepwise condensation of C2 units to a growing acyl chain. Each elongation cycle results in the addition of two carbons to the acyl chain, and consists of four separate reactions. The pathway starts with acetyl-CoA interacting with hydrogen carbonate through an ATP driven acetyl-CoA carboxylase resulting in a phosphate, an ADP , a hydrogen ion and a malonyl-CoA. The latter compound interacts with a holo-[acp] through a malonyl-CoA-ACP transacylase resulting in a CoA and a malonyl-[acp]. This compound interacts with hydrogen ion, acetyl-CoA through a KASIII resulting in a CoA, carbon dioxide and an acetoacetyl-[acp]. The latter compound interacts with a hydrogen ion through a NADPH driven 3-oxoacyl-[acyl-carrier-protein] reductase resulting in an NADP and a (R) 3-Hydroxybutanoyl-[acp](1). This compound is then dehydrated by a 3-hydroxyacyl-[acyl-carrier-protein] dehydratase resulting in the release of water and a crotonyl-[acp](2). The crotonyl-[acp] interacts with a hydrogen ion through a NADH enoyl-[acyl-carrier-protein] reductase(NAD) resulting in NAD and a butyryl-[acp](3). The butyryl-[acp] interacts with a hydrogen ion, a malonyl-[acp] through a KASI resulting in a holo-[acp],carbon dioxide and a 3-oxo-hexanoyl-[acp](4). The 3-oxo-hexanoyl-[acp] interacts with a hydrogen ion through a NADPH driven 3-oxoacyl-[acyl-carrier-protein] reductase resulting in an NADP and a (R) 3-Hydroxyhexanoyl-[acp](1). This compound is then dehydrated by a 3-hydroxyacyl-[acyl-carrier-protein] dehydratase resulting in the release of water and a trans hex-2-enoyl-[acp](2). The trans hex-2-enoyl-[acp] interacts with a hydrogen ion through a NADH enoyl-[acyl-carrier-protein] reductase(NAD) resulting in NAD and a hexanoyl-[acp](3). The hexanoyl-[acp] interacts with a hydrogen ion, a malonyl-[acp] through a KASI resulting in a holo-[acp],carbon dioxide and a 3-oxo-octanoyl-[acp](4). The 3-oxo-octanoyl-[acp] interacts with a hydrogen ion through a NADPH driven 3-oxoacyl-[acyl-carrier-protein] reductase resulting in an NADP and a (R) 3-Hydroxyoctanoyl-[acp](1). This compound is then dehydrated by a 3-hydroxyacyl-[acyl-carrier-protein] dehydratase resulting in the release of water and a trans oct-2-enoyl-[acp](2). The trans oct-2-enoyl-[acp] interacts with a hydrogen ion through a NADH enoyl-[acyl-carrier-protein] reductase(NAD) resulting in NAD and a octanoyl-[acp](3). The octanoyl-[acp] interacts with a hydrogen ion, a malonyl-[acp] through a KASI resulting in a holo-[acp],carbon dioxide and a 3-oxo-decanoyl-[acp](4). The 3-oxo-decanoyl-[acp] interacts with a hydrogen ion through a NADPH driven 3-oxoacyl-[acyl-carrier-protein] reductase resulting in an NADP and a (R) 3-Hydroxydecanoyl-[acp](1). This compound is then dehydrated by a 3-hydroxyacyl-[acyl-carrier-protein] dehydratase resulting in the release of water and a trans-delta2-decenoyl-[acp](2). The a trans-delta2-decenoyl-[acp] interacts with a hydrogen ion through a NADH enoyl-[acyl-carrier-protein] reductase(NAD) resulting in NAD and a decanoyl-[acp](3). The decanoyl-[acp] interacts with a malonyl-[acp] through a KASI resulting in a holo-[acp],carbon dioxide and a 3-oxo-dodecanoyl-[acp](4). The 3-oxo-dodecanoyl-[acp ]interacts with a hydrogen ion through a NADPH driven 3-oxoacyl-[acyl-carrier-protein] reductase resulting in an NADP and a (R) 3-Hydroxydodecanoyl-[acp](1). This compound is then dehydrated by a 3-hydroxyacyl-[acyl-carrier-protein] dehydratase resulting in the release of water and a trans dodec-2-enoyl-[acp](2). The trans dodec-2-enoyl-[acp] interacts with a hydrogen ion through a NADH enoyl-[acyl-carrier-protein] reductase(NAD) resulting in NAD and a dodecanoyl-[acp](3). This compound can either react with water spontaneously resulting in a hydrogen ion, a holo-[acp] and a dodecanoic acid or it interacts with a hydrogen ion, a malonyl-[acp] through a KASI resulting in a holo-[acp],carbon dioxide and a 3-oxo-myristoyl-[acp](4). The 3-oxo-myristoyl-[acp] interacts with a hydrogen ion through a NADPH driven 3-oxoacyl-[acyl-carrier-protein] reductase resulting in an NADP and a (3R) 3-Hydroxymyristoyl-[acp](1). This compound is then dehydrated by a 3-hydroxyacyl-[acyl-carrier-protein] dehydratase resulting in the release of water and a trans tetradec-2-enoyl-[acp](2). This compound interacts with a hydrogen ion, through a NADH-driven KASI resulting in a NAD and a myristoyl-[acp]. Myristoyl-[acp] with a hydrogen ion, a malonyl-[acp] through a KASI resulting in a holo-[acp],carbon dioxide and a 3-oxo-palmitoyl-[acp](4). The 3-oxo-palmitoyl-[acp] interacts with a hydrogen ion through a NADPH driven 3-oxoacyl-[acyl-carrier-protein] reductase resulting in an NADP and a (3R) 3-Hydroxypalmitoyl-[acp](1). This compound is then dehydrated by a 3-hydroxyacyl-[acyl-carrier-protein] dehydratase resulting in the release of water and a trans hexadecenoyl-[acp](2). The trans hexadecenoyl-[acp] interacts with a hydrogen ion through a NADH enoyl-[acyl-carrier-protein] reductase(NAD) resulting in NAD and a palmitoyl-[acp](3). Palmitoyl then reacts with water spontaneously resulting in a hydrogen ion, a holo-[acp] and palmitic acid. No integral membrane protein required for long chain fatty acid uptake has been identified in E. coli. The transport of long chain fatty acids across the cytoplasmic membrane is dependent on fatty acyl-CoA synthetase. An energised membrane is necessary for fatty acid transport and it has been suggested that uncharged fatty acids flip across the inner membrane by diffusion.

Reactions and transport:
1. Hydrogen carbonate + Acetyl-CoA + Adenosine triphosphate => Adenosine diphosphate + Hydrogen Ion + Phosphate + Malonyl-CoA; enzyme: acetyl-CoA carboxylase (accC, accD, accA, accB); EC 6.4.1.2
2. a holo-[acyl-carrier protein] + Malonyl-CoA => Coenzyme A + a malonyl-[acp]; enzyme: Malonyl CoA-acyl carrier protein transacylase (fabD); EC 2.3.1.39
3. a malonyl-[acp] + Hydrogen Ion + Acetyl-CoA => Coenzyme A + Carbon dioxide + acetoacetyl-[acp]; enzyme: KASIII (fabH); EC 2.3.1.180
4. Hydrogen Ion + acetoacetyl-[acp] + NADPH => (R)-3-hydroxybutanoyl-[acp] + NADP; enzyme: 3-oxoacyl-[acyl-carrier-protein] reductase (fabG); EC 1.1.1.100
5. (R)-3-hydroxybutanoyl-[acp] => Water + crotonyl-[acp]; enzyme: (3R)-hydroxymyristoyl-[acyl-carrier-protein] dehydratase (fabZ); EC 4.2.1.59
6. NADH + Hydrogen Ion + crotonyl-[acp] => butyryl-[acp] + NAD; enzyme: enoyl-[acyl-carrier-protein] reductase(NAD) (fabI); EC 1.3.1.9
7. butyryl-[acp] + a malonyl-[acp] + Hydrogen Ion => a holo-[acyl-carrier protein] + Carbon dioxide + 3-oxo-hexanoyl-[acp]; enzyme: KASI (fabB); EC 2.3.1.41
8. Hydrogen Ion + NADPH + 3-oxo-hexanoyl-[acp] => (R)-3-hydroxyhexanoyl-[acp] + NADP; enzyme: 3-oxoacyl-[acyl-carrier-protein] reductase (fabG); EC 1.1.1.100
9. (R)-3-hydroxyhexanoyl-[acp] => Water + trans hex-2-enoyl-[acp]; enzyme: (3R)-hydroxymyristoyl-[acyl-carrier-protein] dehydratase (fabZ); EC 4.2.1.59
10. NADH + Hydrogen Ion + trans hex-2-enoyl-[acp] => NAD + hexanoyl-[acyl-carrier-protein]; enzyme: enoyl-[acyl-carrier-protein] reductase(NAD) (fabI); EC 1.3.1.9
11. a malonyl-[acp] + Hydrogen Ion + hexanoyl-[acyl-carrier-protein] => a holo-[acyl-carrier protein] + 3-oxo-octanoyl-[acp] + Carbon dioxide; enzyme: KASI (fabB); EC 2.3.1.41
12. 3-oxo-octanoyl-[acp] + Hydrogen Ion + NADPH => NADP + (R)-3-hydroxyoctanoyl-[acp]; enzyme: 3-oxoacyl-[acyl-carrier-protein] reductase (fabG); EC 1.1.1.100
13. (R)-3-hydroxyoctanoyl-[acp] => Water + trans oct-2-enoyl-[acp]; enzyme: 3-hydroxy-acyl-[acyl-carrier-protein] dehydratase (fabZ); EC 4.2.1.59
14. NADH + Hydrogen Ion + trans oct-2-enoyl-[acp] => NAD + Octanoyl-[acyl-carrier protein]; enzyme: enoyl-[acyl-carrier-protein] reductase(NAD) (fabI); EC 1.3.1.9
15. a malonyl-[acp] + Hydrogen Ion + Octanoyl-[acyl-carrier protein] => a holo-[acyl-carrier protein] + 3-oxo-decanoyl-[acp] + Carbon dioxide; enzyme: KASI (fabB); EC 2.3.1.41
16. 3-oxo-decanoyl-[acp] + Hydrogen Ion + NADPH => NADP + an (R)-3-hydroxydecanoyl-[acp]; enzyme: 3-oxoacyl-[acyl-carrier-protein] reductase (fabG); EC 1.1.1.100
17. an (R)-3-hydroxydecanoyl-[acp] => Water + a trans-Δ2-decenoyl-[acp]; enzyme: (3R)-hydroxymyristoyl-[acyl-carrier-protein] dehydratase (fabZ); EC 4.2.1.59
18. NADH + a trans-Δ2-decenoyl-[acp] + Hydrogen Ion => NAD + decanoyl-[acp]; enzyme: enoyl-[acyl-carrier-protein] reductase(NAD) (fabI); EC 1.3.1.9
19. a malonyl-[acp] + decanoyl-[acp] => a holo-[acyl-carrier protein] + Carbon dioxide + 3-oxo-dodecanoyl-[acp]; enzyme: KASI (fabB); EC 2.3.1.41
20. Hydrogen Ion + NADPH + 3-oxo-dodecanoyl-[acp] => NADP + (R)-3-hydroxydodecanoyl-[acp]; enzyme: 3-oxoacyl-[acyl-carrier-protein] reductase (fabG); EC 1.1.1.100
21. (R)-3-hydroxydodecanoyl-[acp] => trans dodec-2-enoyl-[acp] + Water; enzyme: (3R)-hydroxymyristoyl-[acyl-carrier-protein] dehydratase (fabZ); EC 4.2.1.59
22. trans dodec-2-enoyl-[acp] + NADH + Hydrogen Ion => NAD + dodecanoyl-[acp]; enzyme: enoyl-[acyl-carrier-protein] reductase(NAD) (fabI); EC 1.3.1.9
23. Water + dodecanoyl-[acp] => a holo-[acyl-carrier protein] + Dodecanoic acid + Hydrogen Ion
24. a malonyl-[acp] + Hydrogen Ion + dodecanoyl-[acp] => a holo-[acyl-carrier protein] + Carbon dioxide + 3-oxo-myristoyl-[acp]; enzyme: KASI (fabB); EC 2.3.1.41
25. Hydrogen Ion + NADPH + 3-oxo-myristoyl-[acp] => NADP + (3R)-3-hydroxymyristoyl-[acp]; enzyme: 3-oxoacyl-[acyl-carrier-protein] reductase (fabG); EC 1.1.1.100
26. (3R)-3-hydroxymyristoyl-[acp] => Water + trans tetradec-2-enoyl-[acp]; enzyme: 3-hydroxy-acyl-[acyl-carrier-protein] dehydratase (fabZ); EC 4.2.1.59
27. NADH + Hydrogen Ion + trans tetradec-2-enoyl-[acp] => NAD + myristoyl-[acp]; enzyme: KASI (fabB); EC 2.3.1.41
28. a malonyl-[acp] + Hydrogen Ion + myristoyl-[acp] => 3-oxo-palmitoyl-[acp] + a holo-[acyl-carrier protein] + Carbon dioxide; enzyme: KASI (fabB); EC 2.3.1.41
29. 3-oxo-palmitoyl-[acp] + Hydrogen Ion + NADPH => NADP + (R)-3-hydroxypalmitoyl-[acp]; enzyme: 3-oxoacyl-[acyl-carrier-protein] reductase (fabG); EC 1.1.1.100
30. (R)-3-hydroxypalmitoyl-[acp] => Water + trans hexadecenoyl-[acp]; enzyme: (3R)-hydroxymyristoyl-[acyl-carrier-protein] dehydratase (fabZ); EC 4.2.1.59
31. NADH + Hydrogen Ion + trans hexadecenoyl-[acp] => NAD + palmitoyl-[acp]; enzyme: enoyl-[acyl-carrier-protein] reductase(NAD) (fabI); EC 1.3.1.9
32. Water + palmitoyl-[acp] => a holo-[acyl-carrier protein] + Palmitic acid + Hydrogen Ion
33. Transport: Palmitic acid [Extracellular Space] => Palmitic acid [Cytosol]; transporter: Outer membrane protein A (ompA)
34. Transport: Palmitic acid [Extracellular Space] => Palmitic acid [Periplasmic Space]
35. Transport: Palmitic acid [Periplasmic Space] => Palmitic acid [Cytosol]

Linked pathways:
Glycolysis and Pyruvate Dehydrogenase (SMP0000807) via Acetyl-CoA; Lipoic Acid Metabolism (SMP0000793) via Octanoyl-[acyl-carrier protein]

Proteins:
3-oxoacyl-[acyl-carrier-protein] synthase 1 (fabB, P0A953); Enoyl-[acyl-carrier-protein] reductase [NADH] (fabI, P0AEK4); 3-oxoacyl-[acyl-carrier-protein] reductase (fabG, P0AEK2); 3-oxoacyl-[acyl-carrier-protein] synthase 3 (fabH, P0A6R0); Acetyl-coenzyme A carboxylase carboxyl transferase subunit beta (accD, P0A9Q5); Outer membrane protein A (ompA, P0A910); Malonyl CoA-acyl carrier protein transacylase (fabD, P0AAI9); Biotin carboxyl carrier protein of acetyl-CoA carboxylase (accB, P0ABD8); Acetyl-coenzyme A carboxylase carboxyl transferase subunit alpha (accA, P0ABD5); (3R)-hydroxymyristoyl-[acyl-carrier-protein] dehydratase (fabZ, P0A6Q6); trans dodec-2-enoyl-[acp]; trans tetradec-2-enoyl-[acp]; trans hexadecenoyl-[acp]; palmitoyl-[acp]; trans oct-2-enoyl-[acp]; trans hex-2-enoyl-[acp]; (R)-3-hydroxydodecanoyl-[acp]; (3R)-3-hydroxymyristoyl-[acp]; hexanoyl-[acyl-carrier-protein]; myristoyl-[acp]; Octanoyl-[acyl-carrier protein]; (R)-3-hydroxybutanoyl-[acp]; crotonyl-[acp]; decanoyl-[acp]; dodecanoyl-[acp]; butyryl-[acp]; a trans-Δ2-decenoyl-[acp]; acetoacetyl-[acp]; an (R)-3-hydroxydecanoyl-[acp]; 3-oxo-palmitoyl-[acp]; 3-oxo-decanoyl-[acp]; 3-oxo-dodecanoyl-[acp]; 3-oxo-hexanoyl-[acp]; 3-oxo-myristoyl-[acp]; 3-oxo-octanoyl-[acp]; (R)-3-hydroxyhexanoyl-[acp]; (R)-3-hydroxyoctanoyl-[acp]; (R)-3-hydroxypalmitoyl-[acp]; Biotin carboxylase (accC, P24182)

Metabolites:
Acetyl-CoA; Adenosine diphosphate; Adenosine triphosphate; Carbon dioxide; Coenzyme A; Dodecanoic acid; Hydrogen Ion; Hydrogen carbonate; Malonyl-CoA; NAD; NADH; NADP; NADPH; Palmitic acid; Phosphate; Water; a holo-[acyl-carrier protein]; a malonyl-[acp]

References:
PMID 12882974, PMID 15952903, PMID 1989513, PMID 12654921